1,6-diaminohexane
Bos taurus, Comparative Toxicogenomics Database, MeSH C007297

Interactions in context:
- [1,6-diaminohexane binds to TEMPO] inhibits the reaction [MPO protein results in increased chemical synthesis of Hypochlorous Acid] (PMID 34085520)

Effects on cell and tissue processes:
- [1,6-diaminohexane binds to TEMPO] inhibits the reaction [[MPO protein results in increased chemical synthesis of Hypochlorous Acid] which results in increased protein oxidation], in Aorta, Endothelial Cells, Cells, Cultured (PMID 34085520)
